S100A16 (S100 calcium binding protein A16)
Signalling relations curated in SPIKE. Organism: Homo sapiens.

- Interacts with: S100A14 (IP) [PMID 16189514]; S100A7A (Y2H) [PMID 16189514]